EC 1.13.11.14: 2,3-dihydroxybenzoate 3,4-dioxygenase (BRENDA)
Synonyms: 2,3-dihydroxybenzoate 1,2-dioxygenase, 2,3-dihydroxybenzoate oxygenase, 2,3-dihydroxybenzoic oxygenase, o-pyrocatechuate oxygenase, oxygenase, 2,3-dihydroxybenzoate 3,4-di-
KEGG pathways: Benzoate degradation; Microbial metabolism in diverse environments
MetaCyc pathways: 2,3-dihydroxybenzoate degradation

Ito, T. Enzymic determination of itoic acid, a Bacillus subtilis siderophore, and 2,3-dihydroxybenzoic acid (1993), Appl. Environ. Microbiol., 59, 2343-2345.
Organisms: Pseudomonas fluorescens, Pseudomonas putida
Substrates and products: no substrates: itoic acid, catechol and protocatechuic acid [Pseudomonas putida]

Rettenmaier, H.; Lingens, F. Purification and some properties of two isofunctional juglone hydroxylases from Pseudomonas putida J1 (1985), Biol. Chem. Hoppe-Seyler, 366, 637-646.
Organisms: Pseudomonas putida, Pseudomonas putida J1
Protein: J1 [Pseudomonas putida, Pseudomonas putida J1]
Substrates and products: 2,3-dihydroxybenzoate + O2 -> CO2 + alpha-hydroxymuconic semialdehyde [Pseudomonas putida, Pseudomonas putida J1]
Specific activity: 0.095 µmol/min/mg (growth on 2,3-dihydroxybenzoate) [Pseudomonas putida]; 0.135 µmol/min/mg (growth on glucose) [Pseudomonas putida]

Ribbons, D.W. Bacterial oxidation of 2,3-dihydroxybenzoic acid - a new oxygenase (1966), Biochem. J., 99, 30P-31P.
Organisms: Pseudomonas fluorescens, Pseudomonas fluorescens 23D-1
Substrates and products: 2,3-dihydroxybenzoate + O2 -> CO2 + alpha-hydroxymuconic semialdehyde [Pseudomonas fluorescens, Pseudomonas fluorescens 23D-1]

Ribbons, D.W.; Senior, P.J. 2,3-Dihydroxybenzoate 3,4-oxygenase from Pseudomonas fluorescens: determination of the site of ring cleavage with a substrate analogue (1970), Biochem. J., 117, 28P-29P.
Organisms: Pseudomonas fluorescens, Pseudomonas fluorescens 23D-1
Substrates and products: 2,3-dihydroxy-p-toluate + O2 -> 2,6-dioxo-4-heptenoic acid + CO2 [Pseudomonas fluorescens, Pseudomonas fluorescens 23D-1]; 2,3-dihydroxybenzoate + O2 -> CO2 + alpha-hydroxymuconic semialdehyde (cleavage at 3,4-position) [Pseudomonas fluorescens, Pseudomonas fluorescens 23D-1]; no substrate: 3-methylcatechol [Pseudomonas fluorescens, Pseudomonas fluorescens 23D-1]

Ribbons, D.W.; Senior, J.J. 2,3-Dihydroxybenzoate 3,4-oxygenase from Pseudomonas fluorescens: oxidation of a substrate analog (1970), Arch. Biochem. Biophys., 138, 557-565.
Organisms: Pseudomonas fluorescens, Pseudomonas fluorescens 23D-1
Natural substrates and products: 2,3-dihydroxybenzoate + O2 -> CO2 + alpha-hydroxymuconic semialdehyde [Pseudomonas fluorescens, Pseudomonas fluorescens 23D-1]
Substrates and products: 2,3-dihydroxy-p-toluate + O2 -> 2,6-dioxo-4-heptenoic acid + CO2 [Pseudomonas fluorescens, Pseudomonas fluorescens 23D-1]; 2,3-dihydroxybenzoate + O2 -> CO2 + alpha-hydroxymuconic semialdehyde (cleavage at 3,4-position) [Pseudomonas fluorescens, Pseudomonas fluorescens 23D-1]
KM: 0.003 mM for 2,3-Dihydroxy-p-toluate [Pseudomonas fluorescens]; 0.0054 mM for 2,3-Dihydroxybenzoate [Pseudomonas fluorescens]

Rettenmaier, H.; Kupas, U.; Lingens, F. Degradation of juglone by Pseudomonas putida J1 (1983), FEMS Microbiol. Lett., 19, 193-195.
Organisms: Pseudomonas putida, Pseudomonas putida J1
Protein: J1 [Pseudomonas putida, Pseudomonas putida J1]
Substrates and products: 2,3-dihydroxybenzoate + O2 -> CO2 + alpha-hydroxymuconic semialdehyde [Pseudomonas putida, Pseudomonas putida J1]
Temperature optimum: 7.6 °C (assay at) [Pseudomonas putida]

Hansen, C.; Fortnagel, P.; Wittich, R.M. Initial reactions in the mineralization of 2-sulfobenzoate by Pseudomonas sp. RW611 (1992), FEMS Microbiol. Lett., 92, 35-40.
Organisms: Pseudomonas sp., Pseudomonas sp. RW611
Protein: RW611 [Pseudomonas sp., Pseudomonas sp. RW611]
Substrates and products: 2,3-dihydroxybenzoate + O2 -> CO2 + alpha-hydroxymuconic semialdehyde (cleavage at 3,4-position) [Pseudomonas sp., Pseudomonas sp. RW611]
Inhibitors (-): 2,3,4-Trihydroxybenzoate (competitive inhibitor) [Pseudomonas sp.]; 3-chlorocatechol (non-competitive inhibitor) [Pseudomonas sp.]
Ki: 0.006 mM for 2,3,4-Trihydroxybenzoate [Pseudomonas sp.]; 0.057 mM for 3-chlorocatechol [Pseudomonas sp.]
KM: 0.023 mM for 2,3-Dihydroxybenzoate [Pseudomonas sp.]
Specific activity: 0.261 µmol/min/mg (specific activity in cell-free extract after growth on 2,3-dihydroxybenzoate) [Pseudomonas sp.]; 0.264 µmol/min/mg (specific activity in cell-free extract after growth on phthalate) [Pseudomonas sp.]; 0.355 µmol/min/mg (specific activity in cell-free extract after growth on succinate) [Pseudomonas sp.]; 0.508 µmol/min/mg (specific activity in cell-free extract after growth on 2-sulfobenzoate) [Pseudomonas sp.]

Kasai, D.; Iwasaki, T.; Nagai, K.; Araki, N.; Nishi, T.; Fukuda, M. 2,3-Dihydroxybenzoate meta-cleavage pathway is involved in o-phthalate utilization in Pseudomonas sp. strain PTH10 (2019), Sci. Rep., 9, 1253 .
Organisms: Pseudomonas sp.
Protein: A0A2Z5UC95
Substrates and products: 2,3-dihydroxybenzoate + O2 -> 3-carboxy-2-hydroxymuconate semialdehyde
Function: physiological function (enzyme is encoded by OpaC in a gene cluster involved in the o-phthalate catabolism. The opa gene products, opaAaAbAcAd, opaB, opaC, and opaD code for o-phthalate 2,3-dioxygenase, dihydrodiol dehydrogenase, 2,3-dihydroxybenzoate 3,4-dioxygenase, and 3-carboxy-2-hydroxymuconate-6-semialdehyde decarboxylase, respectively. Their products are required for the utilization of o-phthalate)
Expression: OpaC is constitutively expressed at a high level
Names used: OpaC